Automatic matches of the figure's words to Homo sapiens gene names (unchecked): TG, MTTP, APOA4, PKD2, CD36, APOA1, ARFRP1, LPA, AIDA, DENND5B

Caption: Food‐derived lipids, in large part composed of triglycerides (TG), are emulsified by bile acid salts in the intestinal lumen to form micelles, aiding pancreatic lipase to hydrolyze TG. Final products of lipids digestion, free fatty acids (FA), and monoglycerides (MG) cross the apical membrane of the enterocyte via passive diffusion or this process is mediated by fatty acid transport protein 4 (FATP4) or CD36. Upon entering, FAs and MG are bound by fatty acid‐binding proteins (L‐FABP and I‐FABP) and retinol‐binding protein 2 (RBP2), respectively, and destined for TG re‐synthesis. FA re‐esterification is performed by subsequent action of monoacylglycerolacyl transferases (MGAT1, 2) and diacylglycerol acyltransferases (DGAT1, 2). Diacylglycerol utilized in the process can be derived from the glycerol‐3 phosphate pathway. This process can be blocked upon AIDA‐mediated endoplasmic reticulum‐associated degradation (ERAD) of MGAT2, DGAT2, and glycerol‐3‐phosphate acyltransferase 3 (GPAT3). In the endoplasmic reticulum (ER), TG are loaded into apolipoprotein B48 (APOB48)‐containing lipoprotein particle by microsomal transfer protein (MTTP); thus, a pre‐chylomicron (pre‐CM) forms, and another apolipoprotein, APOA4, is attached. Pre‐CM are transported from ER via pre‐chylomicron transport vesicles (PCTV) and fuse with the Golgi apparatus in the coat protein complex II (COPII)‐dependent manner. Mature chylomicrons (CM) are secreted via exocytosis and taken up by the local lymphatic vessel. Pharmacological agents, targeting indicated pathways, are in pink frames.
Paper: When fat meets the gut—focus on intestinal lipid handling in metabolic health and disease. Magdalena Wit, et al. EMBO Mol Med. 2022 May;14(5):e14742. PMC9081902, F2
Pathway figure: Processing of dietary lipids for chylomicrons synthesis
